An enzyme

Reaction:
4-hydroxybenzaldehyde + NADP+ + H2O = 4-hydroxybenzoate + NADPH + 2 H+

Reactions in KEGG:
4-Hydroxybenzaldehyde + NADP+ + H2O <=> 4-Hydroxybenzoate + NADPH + H+ (R01294)
4-Hydroxy-3-methylbenzaldehyde + NADP+ + H2O <=> 4-Hydroxy-3-methylbenzoate + NADPH + H+ (R11195)

Substrates:
4-hydroxybenzaldehyde; NADP+; H2O

Products:
4-hydroxybenzoate; NADPH; H+

Pathways:
Toluene degradation (map00623)
Microbial metabolism in diverse environments (map01120)

Name of this enzyme: 4-hydroxybenzaldehyde dehydrogenase (NADP+)
EC 1.2.1.96
Class: Oxidoreductases > Acting on the aldehyde or oxo group of donors > With NAD+ or NADP+ as acceptor
Systematic name: 4-hydroxybenzaldehyde:NADP+ oxidoreductase
Also called: p-hydroxybenzaldehyde dehydrogenase (ambiguous); pchA (gene name)

Comment:
Involved in the aerobic pathway for degradation of toluene, 4-methylphenol, and 2,4-xylenol by several Pseudomonas strains. The enzyme is also active with 4-hydroxy-3-methylbenzaldehyde. cf. EC 1.2.1.64, 4-hydroxybenzaldehyde dehydrogenase (NAD+).

Orthologs:
4-hydroxybenzaldehyde dehydrogenase (NADP+) (pchA, K20199)

History:
EC 1.2.1.96 created 2015

References:
Whited GM and Gibson DT. Separation and partial characterization of the enzymes of the toluene-4-monooxygenase catabolic pathway in Pseudomonas mendocina KR1. J Bacteriol 173:3017-20 (1991) PMID:2019564
Chen YF et al. The catabolism of 2,4-xylenol and p-cresol share the enzymes for the oxidation of para-methyl group in Pseudomonas putida NCIMB 9866. Appl Microbiol Biotechnol 98:1349-56 (2014) PMID:23736872
